Organism: Mus musculus
Source: MouseCyc (gene list; steps from MetaCyc)

Reactions in order:
1. CMP-N-acetyl-β-neuraminate + 2 ferrocytochrome b5 + dioxygen + 2 H+ => CMP-N-glycoloylneuraminate + 2 ferricytochrome b5 + H2O (EC 1.14.18.2)

Genes (1): Cmah

The pathway described above is: CMP-N-glycoloylneuramin biosynthesis

Identifier: PWY-6144
Pathway class: CMP-sugar Biosynthesis
Expected taxonomic range: Eukaryota
